Text mining of the figure suggests these Homo sapiens genes: NLRP3, GSDMD, AIM2, CAT, NLRC4, IL1B
Text mining of the figure suggests these Mus musculus genes: Nlrp3, Gsdmd, Aim2, Cat, Nlrp1b, Nlrc4

Caption: The canonical and non-canonical inflammasome pathways of the pyroptosis. In the canonical pathway, intracellular signaling molecules stimulate PAMPs and DAMPs, which activates caspase-1 and causes it to cleave GSDMD into GSDMD-N. GSDMD-N generates holes resulting in cell swelling, inflammatory mediators release, and pyroptosis. Inflammatory caspases are triggered in the non-canonical pathway by the caspase-4/5/11 binding to intracellular lipopolysaccharide (LPS). GSDMD is broken down into GSDMD-N by activated caspases, which binds to lipids in the plasma membrane to produce huge oligomeric holes that allow the discharge of cellular contents and cause cell death. Furthermore, GSDMD cleavage results in K+ efflux, which eventually facilitates the NLRP3 inflammasome assembed, IL-1β and IL-18 cleavaged.
Paper: Mechanism of pyroptosis in neurodegenerative diseases and its therapeutic potential by traditional Chinese medicine. Yanfang Liao, et al. Front Pharmacol. 2023;14:1122104. PMC9880437, F1
Pathway figure: Pyroptosis in neurodegenerative diseases and its therapeutic potential by traditional Chinese medicine
